Gene cluster studied by experiment.
Organism: Escherichia coli
Genome: AB811624, 1-11989
Loci: rmlB-rmlD-rmlA-fdtC-wzx-wegP-rmlC-wzy-wegQ-wegR
Evidence: NMR, sequence homology analysis
PMID: 29787897

Genes in order:

galF, 1-793 (+)
rmlB, 1166-2251 (+)
rmlD, 2251-3150 (+)
rmlA, 3209-4084 (+)
rmlA, 4099-4512 (+)
rmlA, 4499-4966 (+)
rmlA, 4959-6065 (+)
wzx, 6065-7327 (+): CAZyme, GT4
wzx, 7344-8393 (+)
rmlC, 8414-8971 (+)
wzy, 9040-10002 (+): CAZyme, GT4
wzy, 9995-10882 (+)
wzy, 10913-11989 (+)

Name of this entry: O-antigen biosynthesis locus of Escherichia coli (PUL0057).